A KEGG ortholog group

[Pathways]
* Pathogenic Escherichia coli infection (map05130)

[Networks]
* Pathogenic Escherichia coli (nt06180)
* Escherichia EspW to RAC signaling pathway (N01087)

This ortholog is T3SS secreted effector EspW.
KEGG ortholog K23652
Symbol: espW

[References]
* Sandu P et al. The Enterohemorrhagic Escherichia coli Effector EspW Triggers Actin Remodeling in a Rac1-Dependent Manner. Infect Immun 85:e00244-17 (2017) doi:10.1128/IAI.00244-17
